# 2-({[(4-Methoxyphenyl)methyl](methyl)amino}methyl)-2-methylpropane-1,3-diol
KEGG compound C21776

## Properties
  Formula: C14H23NO3
  Exact mass: 253.1678
  Mol weight: 253.3373

## Reactions
  1-(4-Methoxyphenyl)-N-methyl-N-[(3-methyloxetan-3-yl)methyl]methanamine + H2O <=> 2-({[(4-Methoxyphenyl)methyl](methyl)amino}methyl)-2-methylpropane-1,3-diol (R11930, EC 3.3.2.9)

## Cross-references
  PubChem: 354339119
